Reaction: PMF [side 1] + Mannan [side 1] = PMF [side 2] + Mannan [side 2]
Mass and charge balanced. Transport between compartments.
Compounds:
- PMF (MNXM01; mnx:PMF), H, charge 1, SMILES [H+]
- Mannan (MNXM732284; seedM:cpd11685)

The same reaction in each source database:
- ModelSEED: H+ [outside] + Mannan [outside] = H+ [inside] + Mannan [inside]

Names: Mannan transport via proton symport

Source identifiers: ModelSEED rxn12581
MetaNetX MNXR137096
